Cell division: first embryonic mitosis
Organism: Caenorhabditis elegans. WikiPathways WP1411.
Classified as: animal cell; animal zygote; pathway pertinent to DNA replication and repair, cell cycle, maintenance of genomic integrity, RNA and protein biosynthesis

"Prior to fertilization, C. elegans oocytes are arrested in meiotic prophase with nuclei containing two copies of the diploid genome packaged into recombined bivalent chromosomes. The two rounds of meiotic chromosome segregation that generate the haploid oocyte pronucleus are completed in the zygote after the oocytes are fertilized. During each meiotic division, chromosome segregation is accomplished by a small acentriolar meiotic spindle that forms in the embryo anterior. During anaphase of meiosis I and again in meiosis II, the meiotic spindle associates with the cortex in an end-on fashion, and a highly asymmetric cytokinesis-like event extrudes a polar body (Figure 2; Albertson and Thomson, 1993; Clark-Maguire and Mains, 1994; Yang et al., 2003). In addition to the haploid pronucleus, the sperm brings a pair of centrioles into the oocyte, which lacks centrioles due to their degradation during oogenesis. As meiosis completes, the haploid oocyte and sperm-derived pronuclei, located at opposite ends of the embryo increase in size, becoming visible by DIC microscopy. After entering the oocyte, the sperm-derived centriole pair recruits pericentriolar material and acquires the ability to nucleate microtubules (O'Connell, 2000; Pelletier et al., 2004). Subsequently, the two sperm-derived centrioles separate, forming two centrosomes positioned on either side of the paternal pronucleus. Coincident with chromosome condensation during mitotic prophase, the pronuclei migrate towards each other. After the pronuclei meet, the nuclear-centrosome complex moves to the center of the embryo and rotates to align with the long axis of the embryo (Albertson, 1984; Hyman and White, 1987). The miotitc spindle begins to move towards the embryo posterior during metaphase (Labbe et al., 2004; Oegema et al., 2001), and asymmetric elongation during anaphase contributes to its posterior displacement (Albertson, 1984; Grill et al., 2001). Since the cleavage furrow bisects the mitotic spindle, this displacement results in an asymmetric first cleavage (For more on the mechanisms that generate this asymmetry see Asymmetric cell division and axis formation in the embryo). "  From "Cell division" by Karen Oegema, WormBook


Also drawn, without a connecting line: GO:0032154 cleavage furrow; Cytokinesis cytoskeletal proteins (UNC-60A (F53E2.2), CYK-1, MEL-11, AIR-2, ICP-1/CeINCEP, SPD-1, BIR-1, ANI-1, CSC-1, RHO-1, UNC-59, LET-21/Ect-2, CYK-4, PFN-1, LET-502, ZEN-4, NMY-2, UNC-61, MLC-4); GO:0005634 nucleus (SCC-1); Group object (MIX-1, SMC-3, HIM-1, HCP-6, AIR-2, SCC-3, SMC-4); Group object (SPD-5, AIR-1, SPD-2); Group object (IMA-2); Group object (SAN-1, MFDF-1 (mdf-1), CLASP (cls-2), NDC-80, LIS-1, CeCENP-C (hcp-4), KBP-1 (kbp-4), KNL-3, MIS-12, ROD-1, CeMCAK (klp-7), MDF-2, BUB-3, KBP-1, KBP-5, Spc25/KBP-3, CeCENP-A (hcp-3), KBP-2, HCP-2, BUB-1, nuf-2/HIM-10, CZW-1, KNL-1); GO:0005635 nuclear envelope proteins; Nuclear envelope proteins (ANC-1, UNC-83, Matefin/SUN-1, ZYG-12, Ce-BAF-1, Ce-emerin/EMR-1, Ce-MAN1/LEM-2, UNC-84, CeLamin/LMN-1); GO:0030892 mitotic cohesin complex proteins (TIM-1); (PLL-1, T13E8.2, T13E8.3, TBA-1, DYRB-1, TBB-1, Y71F9AL.14 (dnc-5), DLC-1, Y19D2B.1, TBA-4, NUD-1, TAC-1, LET-754, PFD-2, F54B3.3 (atad-3), PFD-3, Y47D3A.29 (pola-1), T16G12.1, GPB-1, CYK-1, DNC-1, LRG-1, ARP-1, LIS-1, DYCI-1, LET-99, TBA-2, TAG-170 (txdc-9), 21ur-13952, DNC-4, 21ur-15150, ZYG-9, RBX-1, CAP-2, PFD-5, SPD-5, BEN-1, DLI-1, ZYG-12, GPC-2, DHC-1, DNC-2, T26A5.8 (pole-3), TBB-2, CUL-3, PUF-3, MEL-28, MBK-2, PAR-5, UNC-37); GO:0051233 spindle midzone (BIR-1); GO:0018985 pronuclear envelope synthesis; GO:0040038 Polar body extrusion after meiotic division; Pronuclei formation (ZEN-4, ANI-1, LET-92, CYK-4, PLK-1); Group object (PLK-2 (plk-1)); GO:0035047 centrosomal and pronuclear rotation (DNC-1, NUD-1, DNC-2); SPD-5; AIR-1; g-tubulin/TBG-1; CeGrip-1/GIP-1; CeGrip-2/GIP-2 (lipt-1); ZYG-9; TAC-1; SAS-4; SAS-5; SAS-6; SPD-2; ZYG-1; HCP-1; KLE-2; KNL-2; ICP-1/CeINCENP; BIR-1; KLP-19

Members (123): scc-1, pll-1, zyg-1, T13E8.2, T13E8.3, spd-5, anc-1, tba-1, F53E2.2, dyrb-1, cyk-1, tbb-1, tac-1, dnc-5, air-1, dlc-1, mel-11, mix-1, Y19D2B.1, san-1, smc-3, air-2, unc-83, dnc-1, mdf-1, him-1, tba-4, cls-2, icp-1, spd-1, ima-2, ndc-80, lis-1, nud-1, let-754, sun-1, zyg-12, hcp-4, pfd-2, baf-1, kbp-4, tim-1, knl-3, atad-3, pfd-3, pola-1, plk-1, mis-12, T16G12.1, gpb-1, zen-4, bir-1, ani-1, zyg-9, rod-1, emr-1, tbg-1, lrg-1, klp-7, mdf-2, arp-1, csc-1, dyci-1, sas-6, let-99, tba-2, bub-3, txdc-9, kbp-1, 21ur-13952, hcp-6, kbp-5, kbp-3, rho-1, unc-59, let-92, dnc-4, hcp-3, 21ur-15150, rbx-1, capg-2, cap-2, cyk-4, lem-2, pfd-5, ben-1, dli-1, kbp-2, ect-2, sas-5, hcp-2, kle-2, gpc-2, hcp-1, spd-2, bub-1, him-10, czw-1, dhc-1, dnc-2, pfn-1, let-502, pole-3, tbb-2, sas-4, nmy-2, gip-1, scc-3, klp-19, unc-84, unc-61, smc-4, knl-2, mlc-4, cul-3, puf-3, lmn-1, mel-28, lipt-1, mbk-2, par-5, unc-37, knl-1

Diagram labels: Centrosome proteins; GO:0005813 centrosome proteins; GO:0005814 centriole; GO:0000777 condensed chromosome kinetochore protein; GO:0000778 condensed nuclear chromosome kinetochore; GO:0000776 kinetochore; GO:0000793 condensed chromosome; GO:0005694 chromosome
Notes on components:
- PLK-2 (plk-1): GO:0000003 GO:0000003 GO:0007077 GO:0000910 GO:0009792 GO:0008340 GO:0051301 GO:0040035 GO:0040038 GO:0051726 GO:0002119 GO:0045132
- ZEN-4: GO:0035046 GO:0031991 GO:0051301 GO:0000910 GO:0040038 GO:0009792 GO:0051256
- CYK-1: GO:0000003 WBPaper00006395 GO:0002009 WBPaper00005654;WBPaper00006395;WBPaper00029258 GO:0000910 WBPaper00025054 GO:0009792 WBPaper00004403;WBPaper00005654;WBPaper00006395;WBPaper00024497;WBPaper00025054;WBPaper00029258;WBPaper00004509 GO:0008340 WBPaper00005654 GO:0035046 WBPaper00004544 GO:0040011 WBPaper00006395 GO:0040035 WBPaper00029258 GO:0040015 WBPaper00006395 GO:0040007 WBPaper00024497;WBPaper00029258 GO:0002119 WBPaper00024497;WBPaper00029258
- ARP-1: GO:0002009 WBPaper00006395 GO:0002119 WBPaper00006395;WBPaper00024497 GO:0009792 WBPaper00005654;WBPaper00025054;WBPaper00006395 GO:0035046 WBPaper00006060;WBPaper00025054 GO:0040007 WBPaper00006395;WBPaper00024497 GO:0040010 WBPaper00024497 GO:0040011 WBPaper00006395;WBPaper00005654
- ANI-1: GO:0040002 GO:0030865 GO:0009792
- 21ur-13952: GO:0035046 WBPaper00025054 GO:0007052 WBPaper00006305 GO:0009792 WBPaper00004403; WBPaper00025054; WBPaper00006305; WBPaper00013420
- 21ur-15150: GO:0035046 GO:0051301 GO:0000910
- 21ur-15150: WBPaper0006352
- CAP-2: GO:0000578 WBPaper00002000 GO:0040010 WBPaper00005654 GO:0035046 WBPaper00006060 GO:0040022 WBPaper00001883 GO:0010171 WBPaper00005654;WBPaper00029258 GO:0040035 WBPaper00029258 GO:0040007 WBPaper00024497;WBPaper00029258 GO:0002119 WBPaper00005654;WBPaper00024497;WBPaper00029258 GO:0009792 WBPaper00005654;WBPaper00025054;WBPaper00024497;WBPaper00029258
- CYK-4: GO:0000003 GO:0000003 GO:0002009 GO:0000910 GO:0007109 GO:0009792 GO:0000281 GO:0051301 GO:0040011 GO:0040035 GO:0010171 GO:0040038
- BEN-1: GO:0035046 WBPaper00025054 GO:0002009 WBPaper00029258 GO:0040035 WBPaper00029258 GO:0040018 WBPaper00029258 GO:0007635 WBPaper00001228 GO:0040007 WBPaper00029258 GO:0002119 WBPaper00029258 GO:0009792 WBPaper00025054
- PLK-1: GO:0000003 GO:0000003 GO:0007077 GO:0000910 GO:0009792 GO:0008340 GO:0051301 GO:0040035 GO:0040038 GO:0051726 GO:0002119 GO:0045132
- CUL-3: GO:0035046 WBPaper00025054 GO:0009792 WBPaper00004651;WBPaper00025054;WBPaper00026821 GO:0044254 WBPaper00026631
Literature for components:
- SCC-1: PMID 18050484, 12827206
- PLL-1: PMID 15791247
- ZYG-1: PMID 18050484, 15572125, 17446307
- T13E8.2: PMID 14634695
- T13E8.3: PMID 14634695
- ANC-1: PMID 18050484
- TBA-1: PMID 15791247
- UNC-60A (F53E2.2): PMID 18050484
- DYRB-1: PMID 15791247
- CYK-1: PMID 18050484, 9645949
- TBB-1: PMID 15791247
- TAC-1: PMID 18050484, 12956952, 12956950
- Y71F9AL.14 (dnc-5): PMID 15791247
- DLC-1: PMID 15791247
- MEL-11: PMID 18050484
- MIX-1: PMID 18050484, 11914278, 15557118
- Y19D2B.1: PMID 15791247
- SAN-1: PMID 18050484
- SMC-3: PMID 18050484, 15557118
- AIR-2: PMID 18050484
- UNC-83: PMID 18050484
- DNC-1: PMID 9778526
- MFDF-1 (mdf-1): PMID 18050484
- HIM-1: PMID 18050484, 12827206
- TBA-4: PMID 15791247
- CLASP (cls-2): PMID 18050484
- ICP-1/CeINCEP: PMID 18050484
- SPD-1: PMID 18050484
- IMA-2: PMID 12221121
- NDC-80: PMID 80
- LIS-1: PMID 18050484
- NUD-1: PMID 11685578
- TAC-1: PMID 15791247, 12956951, 12956950
- LET-754: PMID 15791247
- Matefin/SUN-1: PMID 18050484
- ZYG-12: PMID 18050484
- CeCENP-C (hcp-4): PMID 18050484
- PFD-2: PMID 12956951
- Ce-BAF-1: PMID 18050484
- KBP-1 (kbp-4): PMID 18050484
- TIM-1: PMID 18050484, 12827206
- KNL-3: PMID 18050484
- F54B3.3 (atad-3): PMID 15791247
- PFD-3: PMID 11099033
- Y47D3A.29 (pola-1): PMID 15791247
- PLK-2 (plk-1): PMID 10660671
- MIS-12: PMID 18050484
- T16G12.1: PMID 15791247
- GPB-1: PMID 15791247
- BIR-1: PMID 18050484
- ANI-1: PMID 18050484, 9645949
- AIR-1: PMID 18050484, 16054030
- ZYG-9: PMID 18050484, 9606208
- DNC-1: PMID 15791247, 9778526
- ROD-1: PMID 18050484
- Ce-emerin/EMR-1: PMID 18050484
- g-tubulin/TBG-1: PMID 18050484, 11408582
- LRG-1: PMID 15791247
- CeMCAK (klp-7): PMID 18050484
- MDF-2: PMID 18050484
- ARP-1: PMID 12956951, 15791247
- LIS-1: PMID 15791247, 11685578, 15331665
- CSC-1: PMID 18050484
- DYCI-1: PMID 15791247, 12956951
- SAS-6: PMID 18050484, 15665853
- LET-99: PMID 15791247
- TBA-2: PMID 15791247
- BUB-3: PMID 18050484
- TAG-170 (txdc-9): PMID 15791247, 15009089
- KBP-1: PMID 18050484
- 21ur-13952: PMID 15791247
- HCP-6: PMID 18050484, 15557118, 12080088
- KBP-5: PMID 18050484
- Spc25/KBP-3: PMID 18050484
- RHO-1: PMID 18050484, 16580995
- ICP-1/CeINCENP: PMID 18050484
- UNC-59: PMID 18050484, 16580995
- LET-92: PMID 17218259
- DNC-4: PMID 15791247
- CeCENP-A (hcp-3): PMID 18050484
- AIR-2: PMID 18050484, 10983970
- 21ur-15150: PMID 14634695
- ZYG-9: PMID 15791247
- RBX-1: PMID 15791247
- CAP-G (capg-2): PMID 18050484
- CAP-2: PMID 12956951
- Ce-MAN1/LEM-2: PMID 18050484
- PFD-5: PMID 15791247
- SPD-5: PMID 15791247, 12431374
- BEN-1: PMID 15791247
- DLI-1: PMID 15791247
- ZYG-12: PMID 14697201
- KBP-2: PMID 18050484
- LET-21/Ect-2: PMID 18050484
- SAS-5: PMID 18050484, 15572125
- HCP-2: PMID 18050484
- KLE-2: PMID 18050484
- CYK-4: PMID 18050484
- GPC-2: PMID 15791247
- HCP-1: PMID 15371539, 10545493, 18050484
- SPD-2: PMID 18050484, 17446307, 16979563, 17136092, 15186742
- BUB-1: PMID 18050484
- nuf-2/HIM-10: PMID 18050484
- CZW-1: PMID 18050484
- DHC-1: PMID 11099033, 15791247, 15616192, 15866166
- DNC-2: PMID 15791247, 9778526
- PFN-1: PMID 18050484
- LET-502: PMID 18050484
- T26A5.8 (pole-3): PMID 15791247
- TBB-2: PMID 15791247
- ZEN-4: PMID 18050484, 16580995
- SAS-4: PMID 18050484, 15572125
- NMY-2: PMID 18050484, 9645949
- CeGrip-1/GIP-1: PMID 18050484
- SCC-3: PMID 18050484, 12827206
- KLP-19: PMID 18050484
- UNC-84: PMID 18050484
- DNC-2: PMID 9778526
- UNC-61: PMID 18050484, 16580995
- SMC-4: PMID 18050484, 11914278
- KNL-2: PMID 17339379
- MLC-4: PMID 18050484
- CUL-3: PMID 15791247
- PUF-3: PMID 11137018
- CeLamin/LMN-1: PMID 18050484
- MEL-28: PMID 15791247
- CeGrip-2/GIP-2 (lipt-1): PMID 18050484
- MBK-2: PMID 15791247, 12956951, 14634695
- SPD-5: PMID 18050484
- PAR-5: PMID 11784094
- UNC-37: PMID 15791247
- KNL-1: PMID 18050484
References:
- Chan RC et al. (2003) Chromosome cohesion is regulated by a clock gene paralogue TIM-1. Nature. PMID 12827206
- Hagstrom KA et al. (2002) C. elegans condensin promotes mitotic chromosome architecture, centromere organization, and sister chromatid segregation during mitosis and meiosis. Genes Dev. PMID 11914278
- Maddox PS et al. (2007) Functional genomics identifies a Myb domain-containing protein family required for assembly of CENP-A chromatin. J Cell Biol. PMID 17339379
- Pelletier L et al. (2004) The Caenorhabditis elegans centrosomal protein SPD-2 is required for both pericentriolar material recruitment and centriole duplication. Curr Biol. PMID 15186742
- Stear JH et al. (2004) The Caenorhabditis elegans kinetochore reorganizes at prometaphase and in response to checkpoint stimuli. Mol Biol Cell. PMID 15371539
- Fraser AG et al. (2000) Functional genomic analysis of C. elegans chromosome I by systematic RNA interference. Nature. PMID 11099033
- Pelletier L et al. (2006) Centriole assembly in Caenorhabditis elegans. Nature. PMID 17136092
- Kemp CA et al. (2007) Suppressors of zyg-1 define regulators of centrosome duplication and nuclear association in Caenorhabditis elegans. Genetics. PMID 17446307
- Strome S et al. (2001) Spindle dynamics and the role of gamma-tubulin in early Caenorhabditis elegans embryos. Mol Biol Cell. PMID 11408582
- Chan RC et al. (2004) Condensin restructures chromosomes in preparation for meiotic divisions. J Cell Biol. PMID 15557118
- Le Bot N et al. (2003) TAC-1, a regulator of microtubule length in the C. elegans embryo. Curr Biol. PMID 12956951
- OzlŸ N et al. (2005) An essential function of the C. elegans ortholog of TPX2 is to localize activated aurora A kinase to mitotic spindles. Dev Cell. PMID 16054030
- . PMID 17218259
- Baghurst PA et al. (1975) The binding of organic phosphates to human methaemoglobin A. Perturbation of the polymerization of proteins by effectors. Biochim Biophys Acta. PMID 80
- Delattre M et al. (2006) Sequential protein recruitment in C. elegans centriole formation. Curr Biol. PMID 16979563
- Geles KG et al. (2002) A role for Caenorhabditis elegans importin IMA-2 in germ line and embryonic mitosis. Mol Biol Cell. PMID 12221121
- Chase D et al. (2000) The polo-like kinase PLK-1 is required for nuclear envelope breakdown and the completion of meiosis in Caenorhabditis elegans. Genesis. PMID 10660671
- Leidel S et al. (2005) SAS-6 defines a protein family required for centrosome duplication in C. elegans and in human cells. Nat Cell Biol. PMID 15665853
- . PMID 12431374
- Schmidt DJ et al. (2005) Functional analysis of cytoplasmic dynein heavy chain in Caenorhabditis elegans with fast-acting temperature-sensitive mutations. Mol Biol Cell. PMID 15616192
- Dammermann A et al. (2004) Centriole assembly requires both centriolar and pericentriolar material proteins. Dev Cell. PMID 15572125
- Cockell MM et al. (2004) lis-1 is required for dynein-dependent cell division processes in C. elegans embryos. J Cell Sci. PMID 15331665
- Quintin S et al. (2003) The mbk-2 kinase is required for inactivation of MEI-1/katanin in the one-cell Caenorhabditis elegans embryo. EMBO Rep. PMID 14634695
- Swan KA et al. (1998) cyk-1: a C. elegans FH gene required for a late step in embryonic cytokinesis. J Cell Sci. PMID 9645949
- Moore LL et al. (1999) HCP-1, a protein involved in chromosome segregation, is localized to the centromere of mitotic chromosomes in Caenorhabditis elegans. J Cell Biol. PMID 10545493
- Srayko M et al. (2003) Caenorhabditis elegans TAC-1 and ZYG-9 form a complex that is essential for long astral and spindle microtubules. Curr Biol. PMID 12956952
- Karen Oegema et al. (2006) Cell Division WormBook. PMID 18050484
- Dawe AL et al. (2001) Evolutionarily conserved nuclear migration genes required for early embryonic development in Caenorhabditis elegans. Dev Genes Evol. PMID 11685578
- Ogawa S et al. (2004) An evolutionarily conserved gene required for proper microtubule architecture in Caenorhabditis elegans. Genes Cells. PMID 15009089
- Malone CJ et al. (2003) The C. elegans hook protein, ZYG-12, mediates the essential attachment between the centrosome and nucleus. Cell. PMID 14697201
- Motegi F et al. (2006) Two phases of astral microtubule activity during cytokinesis in C. elegans embryos. Dev Cell. PMID 16580995
- Stear JH et al. (2002) Characterization of HCP-6, a C. elegans protein required to prevent chromosome twisting and merotelic attachment. Genes Dev. PMID 12080088
- Speliotes EK et al. (2000) The survivin-like C. elegans BIR-1 protein acts with the Aurora-like kinase AIR-2 to affect chromosomes and the spindle midzone. Mol Cell. PMID 10983970
- Kimura A et al. (2005) Computer simulations and image processing reveal length-dependent pulling force as the primary mechanism for C. elegans male pronuclear migration. Dev Cell. PMID 15866166
- Skop AR et al. (1998) The dynactin complex is required for cleavage plane specification in early Caenorhabditis elegans embryos. Curr Biol. PMID 9778526
- Bellanger JM et al. (2003) TAC-1 and ZYG-9 form a complex that promotes microtubule assembly in C. elegans embryos. Curr Biol. PMID 12956950
- . PMID 11784094
- Sšnnichsen B et al. (2005) Full-genome RNAi profiling of early embryogenesis in Caenorhabditis elegans. Nature. PMID 15791247
- Matthews LR et al. (1998) ZYG-9, a Caenorhabditis elegans protein required for microtubule organization and function, is a component of meiotic and mitotic spindle poles. J Cell Biol. PMID 9606208
- . PMID 11137018